Pathway figure: Recent Advances in Adipose Tissue Dysfunction and Its Role in the Pathogenesis of Non-Alcoholic Fatty Liver Disease
Paper: Recent Advances in Adipose Tissue Dysfunction and Its Role in the Pathogenesis of Non-Alcoholic Fatty Liver Disease. Xiaoxiao Wang, et al. Cells. 2021 Dec;10(12):3300. PMC8699427, F2
Text mining of the figure suggests these Homo sapiens genes: PER2, PER1, IL18
Text mining of the figure suggests these Mus musculus genes: Per2, Per1, Ps, Il18

Caption: Dysfunctional intercellular signaling within macrophages, hepatocytes and adipocytes in the pathogenesis of obesity-related NAFLD. A2AR, STING and Per1/2 are predominantly expressed in macrophages. Increased A2AR and/or Per1/2 in macrophages functions to protect whereas up-activated cGAS-STING signaling pathway in macrophages functions to aggravate fat deposition and inflammatory responses in hepatocytes. Furthermore, overexpression of Per1/2 in macrophages inhibits inflammatory responses in adipocytes. MiR-155 from macrophages aggravates insulin resistance. In contrast, miR-34a from the adipocytes promotes the polarization of macrophages toward M2 cells from M1 cells. Moreover, stressed hepatocytes release increased numbers of EVs and promote macrophage activation and accumulation. ps: EVs: extracellular vesicles.
